HNM1 (SGD:S000003045)
Organism: Saccharomyces cerevisiae S288C
Type: Gene Ontology causal activity model

Annotated activities:
- HNM1 has (R)-carnitine transmembrane transporter activity [mutant phenotype: PMID 23755272]
- HNM1 has choline transmembrane transporter activity [mutant phenotype: PMID 2203793]
- HNM1 has ethanolamine transmembrane transporter activity [mutant phenotype: PMID 3514579]
- HNM1 acts in choline transport [mutant phenotype: PMID 2203793]
- HNM1 acts in glycine betaine transport [mutant phenotype: PMID 16487344]
- HNM1 acts in (R)-carnitine transport [mutant phenotype: PMID 23755272]
- HNM1 acts in ethanolamine transport [mutant phenotype: PMID 3514579]
Other statements:
- HNM1 (located in cell periphery) [high throughput direct assay: PMID 26928762]
- HNM1 (located in endoplasmic reticulum) [high throughput direct assay: PMID 26928762]
- HNM1 (located in plasma membrane) [direct assay: PMID 24187140]